27 reactions in ModelSEED biochemistry, ordered through shared intermediates.

1. rxn05465 | Malonyl-CoA:[acyl-carrier-protein] S-malonyltransferase | H+ + Malonyl-CoA + ACP <=> CoA + Malonyl-acyl-carrierprotein- | EC 2.3.1.39, 2.3.1.85, 2.3.1.86
2. rxn08861 | malonyl-[acyl-carrier-protein] carboxy-lyase | Malonyl-acyl-carrierprotein- <=> CO2 + Acetyl-ACP | EC 2.3.1.-, 2.3.1.41, 4.1.1.-, 4.1.1.87
3. rxn44417 | unnamed reaction | 5 NADPH + 2 S-Adenosyl-L-methionine + 7 H+ + 4 Malonyl-acyl-carrierprotein- + Acetyl-ACP <=> 2 H2O + 5 NADP + 4 CO2 + 2 S-Adenosyl-homocysteine + 4 ACP + (3S,4R,6E,8R,9S)-3,9-dihydroxy-4,8-dimethyldec-6-enoyl-[acp]
4. rxn46651 | unnamed reaction | NADPH + H+ + 2 Malonyl-acyl-carrierprotein- + (3S,4R,6E,8R,9S)-3,9-dihydroxy-4,8-dimethyldec-6-enoyl-[acp] <=> NADP + 2 CO2 + 2 ACP + (5R,7S,8R,10E,12R,13S)-5,7,13-trihydroxy-8,12-dimethyl-3-oxotetradec-10-enoyl-[acp]
5. rxn43126 | unnamed reaction | NADPH + O2 + H+ + (5R,7S,8R,10E,12R,13S)-5,7,13-trihydroxy-8,12-dimethyl-3-oxotetradec-10-enoyl-[acp] <=> H2O + NADP + MupA-Product
6. rxn44607 | unnamed reaction | H2O + Acetyl-ACP + MupA-Product <=> H+ + ACP + MupH-Product
7. rxn46876 | unnamed reaction | MupH-Product <=> H2O + MupJ-Product
8. rxn41958 | unnamed reaction | H+ + MupJ-Product <=> CO2 + MupK-Product
9. rxn44066 | unnamed reaction | O2 + MupK-Product <=> H2O + Deoxy-MupW-Product
10. rxn40988 | unnamed reaction | H2O + Deoxy-MupW-Product + 9-Hydroxynonanoyl-ACP <=> H+ + 2 ACP + deoxypseudomonate B
11. rxn43396 | unnamed reaction | ATP + ACP + deoxypseudomonate B <=> PPi + AMP
12. rxn46150 | unnamed reaction | NADP + 9-({(2E)-4-[(2S,3R,4R,5S)-3,4-dihydroxy-5-({(2S,3S)-3-[(2S,3S)-3-hydroxybutan-2-yl]oxiran-2-yl}methyl)tetrahydro-2H-pyran-2-yl]-3-methylbut-2-enoyl}oxy)nonanoate <=> NADPH + H+ + mupirocin F1 | dG'0 2.2 +/- 0.4 kcal/mol (eQuilibrator)
13. rxn42119 | unnamed reaction | NADP + mupirocin F1 <=> NADPH + H+ + mupirocin C1 | dG'0 -3.5 +/- 0.6 kcal/mol (eQuilibrator)
14. rxn46596 | unnamed reaction | Malonyl-CoA + ACP <=> CoA | EC 2.3.1.39
15. rxn46813 | unnamed reaction | O2 + 2 H+ + 2 Reduced-ferredoxins + Deoxypseudomonic-Acid-B-ACP <=> 2 H2O + 2 Oxidized-ferredoxins + Deoxy-MupU-Product
16. rxn43430 | unnamed reaction | H2O + Deoxy-MupU-Product <=> H+ + ACP + 9-{[(2E)-4-[(2S,4R,5R)-4,5-dihydroxy-5-[(2E,4R,5S)-5-hydroxy-4-methylhex-2-en-1-yl]-3-oxooxan-2-yl]-3-methylbut-2-enoyl]oxy}nonanoate
17. rxn48012 | unnamed reaction | 9-{[(2E)-4-[(2S,4R,5R)-4,5-dihydroxy-5-[(2E,4R,5S)-5-hydroxy-4-methylhex-2-en-1-yl]-3-oxooxan-2-yl]-3-methylbut-2-enoyl]oxy}nonanoate => H2O + deoxymupirocin C | dG'0 -15.7 +/- 0.7 kcal/mol (eQuilibrator)
18. rxn41431 | unnamed reaction | NADP + deoxymupirocin F <=> NADPH + H+ + deoxymupirocin C | dG'0 -3.5 +/- 0.6 kcal/mol (eQuilibrator)
19. rxn46866 | unnamed reaction | NADP + pseudomonate C <=> NADPH + H+ + deoxymupirocin F | dG'0 2.2 +/- 0.4 kcal/mol (eQuilibrator)
20. rxn47691 | unnamed reaction | O2 + 2 H+ + 2 Reduced-ferredoxins + Pseudomonic-Acid-B-ACP <=> 2 H2O + 2 Oxidized-ferredoxins + MupU-Product
21. rxn46411 | unnamed reaction | H2O + MupU-Product <=> H+ + ACP + (2E)-4-[(2S,4R,5R)-4,5-dihydroxy-5-({3-[(2S,3S)-3-hydroxybutan-2-yl]oxiran-2-yl}methyl)-3-oxooxan-2-yl]-3-methylbut-2-enoate
22. rxn41861 | unnamed reaction | (2E)-4-[(2S,4R,5R)-4,5-dihydroxy-5-({3-[(2S,3S)-3-hydroxybutan-2-yl]oxiran-2-yl}methyl)-3-oxooxan-2-yl]-3-methylbut-2-enoate => H2O + mupirocin C1 | dG'0 -15.7 +/- 0.7 kcal/mol (eQuilibrator)
23. rxn40533 | unnamed reaction | O2 + MmpE-Product <=> H2O + MupW-Product | EC 1.13.12.-
24. rxn48344 | unnamed reaction | H2O + MupW-Product + 9-Hydroxynonanoyl-ACP <=> H+ + 2 ACP + pseudomonate B
25. rxn47656 | unnamed reaction | ATP + ACP + pseudomonate B <=> PPi + AMP
26. rxn44304 | unnamed reaction | 6 NADPH + 6 H+ + 3 Malonyl-acyl-carrierprotein- + 3-Hydroxypropanoyl-ACP <=> 3 H2O + 6 NADP + 3 CO2 + 3 ACP + 9-Hydroxynonanoyl-ACP
27. rxn48330 | unnamed reaction | NADPH + O2 + H+ + MupK-Product <=> H2O + NADP + MmpE-Product

These steps belong to the MetaCyc pathway mupirocin biosynthesis.
Classes: Antibiotic Biosynthesis; Secondary Metabolite Biosynthesis